Ligand: ins-24
Organism: Caenorhabditis elegans

Receptors in cell-cell communication lists:
daf-2 (Insulin-like receptor): listed by Armingol 2022; Insulin signaling; secreted; ILP to IGFR; literature supported